Organism: Homo sapiens
Source: CORUM
Cell line: 293T cells
Purification: pull down
Reference: PMID 16055720

Subunits (5):
- POLR2A (RNA polymerase II subunit A): DNA-directed RNA polymerase II subunit RPB1
- ITCH (itchy E3 ubiquitin protein ligase): E3 ubiquitin-protein ligase Itchy homolog
- NUDT21 (nudix hydrolase 21): Cleavage and polyadenylation specificity factor subunit 5
- CPSF6 (cleavage and polyadenylation specific factor 6): Cleavage and polyadenylation specificity factor subunit 6
- UBAP2L (ubiquitin associated protein 2 like): Ubiquitin-associated protein 2-like

Complex: CPSF6-ITCH-NUDT21-POLR2A-UBAP2L complex
Functions: regulation of cytokine production; DNA-templated transcription; RNA processing
